Autophagy, including mitophagy, is a multistep process regulated by numerous proteins, many of which represent potential targets for the treatment of neurodegeneration and neuroinflammation
Targeting autophagy in astrocytes: a potential for neurodegenerative disease intervention. Maja Potokar, et al. Front Cell Neurosci. 2025;19(NA). PMC12066609, F2

Autophagy, including mitophagy, is a multistep process regulated by numerous proteins, many of which represent potential targets for the treatment of neurodegeneration and neuroinflammation. The initiation of autophagy is regulated by the activation or inhibition of mTORC1, ULK1, and the PI3K complexes. Under conditions of energy stress, AMPK is activated by an increased AMP:ATP and ADP:ATP ratio, promoting autophagy. Autophagy is initiated when mTORC1 inhibition relieves its suppression of the ULK1 complex. Physiologically, this occurs during starvation (e.g., glucose deprivation), which induces autophagy through the activation of AMPK. The prevailing model suggests that AMPK phosphorylates and activates ULK1 (UNC-51 like kinase 1), initiating autophagy. However, new evidence indicates that glucose deprivation may suppress ULK1 signaling despite AMPK activation. When autophagy is induced, a phagophore membrane structure forms and elongates until it fully closes to form autophagosome. The autophagosome subsequently fuses with a lysosome to form an autolysosome, where hydrolytic enzymes degrade the autophagic cargo in an acidic environment. External autophagy modulators that have the potential to treat neurodegenerative diseases by inducing autophagy are shown in the scheme: Rapamycin, Everolimus, Temsirolimus (mTORC1 inhibitors), Simvastatin (activator of the LBK1-AMPK-mTOR signaling pathway), Berberine, Resveratrol (activators of AMPK and class III PI3K complex), NMN (increases acidification of lysososme). BCN4 prevents Beclin-1 from binding to GAPR-1, maintaining its availability for PI3K complex-mediated autophagy initiation. GLUT1, Glucose transporter type 1; mTORC1, Mammalian target of rapamycin complex 1; ULK1, Unc-51-like autophagy activating kinase 1; PI3K, The class 3 phosphoinositide 3-kinase (PI3K); AMPK, 5′-adenosine monophosphate-activated protein kinase; NMN, nicotinamide mononucleotide; BCN4, Autophagy-inducing peptide derived from the evolutionarily conserved domain of Beclin 1; GAPR-1, Golgi-associated plant pathogenesis related protein 1 (GAPR-1) membrane-binding protein that strongly associates with the cytosolic leaflet of Golgi membranes

Possible Homo sapiens genes, matched automatically to the figure's text: SLC2A1, APRT, MFAP1, ATP8A2, MTOR, RPTOR, STK11, PRKAA1, PRKAA2, PRKAB1, PRKAB2, PRKAG1, PRKAG2, PRKAG3, BECN1, GLIPR2, PIK3CA, PIK3CB, PIK3CD, PIK3CG, PIK3R3, PIK3R4, PIK3R5, PIK3R6, PIK3R1, PIK3R2, DNAH8, PLEC
